Organism: Lens culinaris (Lentil) (Cicer lens)

Member: Linoleate 9S-lipoxygenase, gene LOX1.1, UniProt P38414, EC 1.13.11.58
  (9Z,12Z)-octadecadienoate + O2 = (9S)-hydroperoxy-(10E,12Z)-octadecadienoate [RHEA:30291]
  Cofactors: Fe cation
  Location: Cytoplasm
  Evidence for the pathway: by sequence model

Pathway: oxylipin biosynthesis (lipid metabolism) in Lens culinaris (Lentil) (Cicer lens).
